Superpathway polyamine biosynthesis
Saccharomyces cerevisiae pathway, WikiPathways WP290
Classified as: classic metabolic pathway; biogenic amines and polyamines metabolic pathway

In S. cerevisiae, the biosynthesis of putrescine, spermidine, and spermine begins with two intermediates from amino acid metabolism: ornithine, an intermediate of arginine biosynthesis and degradation, and S-adenosylmethionine (AdoMet), a metabolite of methionine and a ubiquitous methyl group donor for many biological reactions. At the start of the pathway, ornithine is decarboxylated to putrescine by ornithine decarboxylase (Spe1p) while S-adenosylmethionine decarboxylase (Spe2p) decarboxylates AdoMet. Spermidine synthase (Spe3p) then catalyzes the transfer of an aminopropyl group from decarboxylated AdoMet to putrescine, converting the two substrates to 5-methylthioadenosine (MTA) and spermidine, respectively. In an analogous reaction, spermidine can go on to react with decarboxylated AdoMet via spermine synthase (Spe4p) to yield spermine and another molecule of MTA. Spermidine but not spermine is essential for growth in S. cerevisiae.

MTA, a major byproduct of the polyamine biosynthesis pathway, is also the principal substrate for the methionine salvage pathway. The methionine salvage pathway recycles MTA produced during polyamine biosynthesis or other cellular processes back into methionine. In S. cerevisiae, the polyamine biosynthesis pathway and the methionine salvage pathway together are estimated to account for 11-19% of the methionine used by a methionine auxotroph grown on limiting methionine.

Description adapted from yeastgenome.org.

Interactions (the order is not curated; it follows the arrows of the diagram):
1. [S-adenosyl-L-methionine biosynthesis] leads to S-adenosyl-L-methionine
2. S-adenosyl-L-methionine + H⁺ is converted to S-adenosyl 3-(methylsulfanyl)propylamine + CO₂ (catalysed by SPE2)
3. L-ornithine + H⁺ is converted to putrescine + CO₂ (catalysed by SPE1)
4. putrescine + S-adenosyl 3-(methylsulfanyl)propylamine is converted to spermidine + 5'-methylthioadenosine (catalysed by SPE3)
5. spermidine + S-adenosyl 3-(methylsulfanyl)propylamine leads to spermine + (5'-methylthioadenosine, H⁺) (catalysed by SPE4)
6. 5'-methylthioadenosine leads to [Methionine salvage pathway]

Genes and proteins (4): SPE4, SPE3, SPE2, SPE1

Metabolites: L-ornithine (CAS 70-26-8), spermine (CAS 71-44-3), spermidine (CAS 124-20-9), 5'-methylthioadenosine (CAS 2457-80-9), S-adenosyl 3-(methylsulfanyl)propylamine (ChEBI 57443), putrescine (CAS 110-60-1), H⁺ (ChEBI 15378), CO₂ (ChEBI 16526), S-adenosyl-L-methionine (ChEBI 59789)

Linked pathways: Methionine salvage pathway; S-adenosyl-L-methionine biosynthesis
References:
- superpathway of polyamine biosynthesis YeastPathways. URL https://pathway.yeastgenome.org/YEAST/NEW-IMAGE?type=PATHWAY&object=POLYAMSYN-YEAST-PWY
- Michael AJ . PMID 27470594
- Tabor CW et al. (1985) Polyamines in microorganisms. Microbiol Rev. PMID 3157043
- Hamasaki-Katagiri N et al. (1997) Spermidine biosynthesis in Saccharomyces cerevisae: polyamine requirement of a null mutant of the SPE3 gene (spermidine synthase). Gene. PMID 9073064
- Hamasaki-Katagiri N et al. (1998) Spermine is not essential for growth of Saccharomyces cerevisiae: identification of the SPE4 gene (spermine synthase) and characterization of a spe4 deletion mutant. Gene. PMID 9573363
- Chattopadhyay MK et al. (2006) Methylthioadenosine and polyamine biosynthesis in a Saccharomyces cerevisiae meu1delta mutant. Biochem Biophys Res Commun. PMID 16530730